SynGO synapse annotation of Rpl13
GO-CAM causal activity model. Organism: Mus musculus.
Rationale: 18/5/2018 Pim rule: NAS_CPLX_1 rationale: Ribosomes are present in the axonal compartment (Fig.1, RL22 used as marker protein using the RiboTag mouse line; electron and fluorescence microscopy) and protein translation is shown to occur in this compartment (PMID:27321671). RL13 is a generally accepted constituent of the ribosome. No functions of RL13 are known independent from the ribosomal complex. Inference to term "translation (GO:0006412)" occurs_in "presynapse (GO:0098793)" is trivial. C_ref CC: SynGO ID #1681 ("presynaptic ribosome") P_inf CC: SynGO ID #3139 P_inf CC additional: - Biesemann et al.(2014), PMID:24413018, TableS1, prep:synapse - Bayes et al.(2012), PMID:23071613, TableS1, prep:psd - Takamori et al.(2006), PMID:17110340, TableS1, prep:sv - Collins et al.(2006), PMID:16635246, consensus, prep:psd - Distler et al.(2014), PMID:25211037, Table S1, prep:synapse - Pocklington et al.(2006), PMID:16738568, Table S1, prep:masc-complex Complex membership: RL13 protein is a fixed member of the 60S ribosomal subunit complex. - Shown in crystal structure (PMID:28138070, see Fig.1, name: eL13) - GO annotations to "structural constituent of ribosome (GO:0003735)" (ISO and IEA). Experimental description: "In-depth protein profiling of the postsynaptic density from mouse hippocampus using data-independent acquisition proteomics."
Gene products: Rpl13

Annotated activities:
1. activity of Rpl13 [PMID 25211037]
   part of: translation at presynapse [PMID 25211037]